Cytosolic acetyl-CoA synthesis pathways described in literature
Metabolic engineering with ATP-citrate lyase and nitrogen source supplementation improves itaconic acid production in Aspergillus niger. Abeer H. Hossain, et al. Biotechnol Biofuels. 2019;12:233. PMC6767652, F2

Cytosolic acetyl-CoA synthesis pathways described in literature. a ATP-citrate lyase (ACL) cleaves citrate into its constituent components oxaloacetate and acetyl-CoA at the expense of one ATP. b Pyruvate-Acetaldehyde-Acetate (PAA) pathway that converts pyruvate into acetyl-CoA by action of PdcA, AldA and AcuA. This pathway is directly repressed at the transcriptional level by CreA. c Carnitine acetyltransferase (CAT) system that consists of mitochondrial and peroxisomal carnitine acetyltransferase AcuJ or cytosolic FacC that catalyzes the reversible reaction of acetyl-CoA into acetylcarnitine. Acetylcarnitine in turn can be transported to and from the mitochondrion by carnitine acylcarnitine translocase (AcuH) or by a yet unknown translocase from the peroxisome
